Pathway figure: Long noncoding RNAs (lncRNAs) in human lymphomas
Paper: Long noncoding RNAs (lncRNAs) in human lymphomas. Ali Gholami, et al. Genes Dis. 2022 Jul;9(4):900-914. PMC9170579, F5
Candidate Homo sapiens genes, from OCR of the figure and alias matching: HOTAIR, BRAF, GSK3B, MEG3, MTOR, APC, CTNNB1, FIRRE, GAS5, FADD, CDK4, CDK6, CDK2, HULC
Candidate Mus musculus genes, from OCR of the figure and alias matching: Hotair, Braf, Gsk3b, Meg3, Mtor, tor, Apc, Ctnnb1, Firre, Fasl, Fas, Fadd, Cdk4, Cdk6, Cdk2

Caption: The effect of lncRNA on proliferation and apoptosis. (A) LncRNAs can affect the proliferation of lymphoma cells by p38 MAPKs signaling pathway (e.g., HOTAIR), MAPK/ERK pathway (e.g., HOTAIR and PANDA), mTOR pathway (e.g., MEG3, HOTAIR, and GAS-5), Wnt signaling pathway (e.g., SMAD5-AS1 and FIRRE), cyclin D (e.g., LUNAR1, BICRNA, HULC, ANRIL, and LincRNA-p21), and NF-κB signaling pathway (e.g., ANRIL). (B) LncRNAs can affect the apoptosis of lymphoma cells by autophagy pathway (e.g., MALAT1), caspase pathway (e.g., Link-A, BIC RNA, FIRRE, and ANRIL), p53 pathway (e.g., MALAT1, LUNAR1, LincRNA-p21, and PANDA), and Fas ligand pathway (e.g., FAS-AS1). MAPK, mitogen-activated protein kinase; HOTAIR, HOX transcript antisense RNA; ERK; extracellular-signal-regulated kinase; HOTAIR, HOX transcript antisense RNA; PANDA, p21-associated ncRNA DNA damage–activated; mTOR, mammalian target of rapamycin; MEG3, maternally expressed gene 3; GAS5, growth arrest-specific 5; ANRIL, antisense non-coding RNA in the INK4 locus; MALAT1, metastasis associated lung adenocarcinoma transcript 1; LUNAR1, leukemia-associated non-coding IGF1R activator RNA 1.
